ybgC, acyl-CoA thioester hydrolase (Escherichia coli K-12)

Lipid-related gene in the LIPID MAPS Proteome Database (LMP007559). Gene ID 948907. UniProt P0A8Z3.

Synonyms: ECK0725; JW0726
Summary: YbgC-ACP interacts with PssA and PlsB. ybgC is the first gene in tolQRA operon. [More information is available at EcoGene: EG11110]. Esterase/thioesterase activity of YbgC was discovered in a high-throughput screen of purified proteins . [More information is available at EcoCyc: EG11110].
Function: Thioesterase that appears to be involved in phospholipid metabolism. Some specific acyl-ACPs could be physiological substrates. Displays acyl-CoA thioesterase activity on malonyl-CoA in vitro, catalyzing the hydrolysis of the thioester bond. {ECO:0000269 PubMed:16294310}.
Similarity: Belongs to the 4-hydroxybenzoyl-CoA thioesterase family. {ECO:0000305}.
Subcellular Location: Cell inner membrane {ECO:0000269 PubMed:16294310}; Peripheral membrane protein {ECO:0000269 PubMed:16294310}; Cytoplasmic side {ECO:0000269 PubMed:16294310}.
Subunit: Interacts with ACP, PlsB and PssA, forming altogether a complex at the inner membrane. {ECO:0000269 PubMed:16294310}.
GO function: thiolester hydrolase activity (IDA)
GO process: lipid metabolic process (IEA)
GO component: plasma membrane (IEA)
Domains: HB-CoA_thioesterase_AS; HotDog domain; Thioesterase superfamily; Tol-Pal_acyl-CoA_thioesterase; YbgC/YbaW